# SETBP1
Organism: Homo sapiens
Identifier: Q9Y6X0
Protein name: SET-binding protein

Regulation collected from pathway and interaction resources:
- MYC (Myc proto-oncogene protein) inhibits SETBP1 [SPIKE; PMID 17093053]
- AR (Androgen receptor) regulates transcription of SETBP1 [HTRIdb; PMID 20610535]
- FOXP3 (Forkhead box protein P3) regulates transcription of SETBP1 [HTRIdb; PMID 20554955]

Intercellular roles and location: extracellular, intracellular, transmembrane